MNXR154712: Metabolism (Formation/Degradation) of ArgArgMet

Reaction: L-methionine + 2 L-arginine = Arginyl-Arginyl-Metheonine + 2 H2O
Mass and charge balanced.
Compounds:
- L-methionine (MNXM738804; chebi:57844), C5H11NO2S, charge 0, SMILES CSCC[C@H]([NH3+])C(=O)[O-]
- L-arginine (MNXM739527; chebi:32682), C6H15N4O2, charge 1, SMILES NC(=[NH2+])NCCC[C@H]([NH3+])C(=O)[O-]
- Arginyl-Arginyl-Metheonine (MNXM744622; biggM:argargmet), C17H37N9O4S, charge 2, SMILES CSCC[C@@H](NC(=O)[C@H](CCCNC(N)=[NH2+])NC(=O)[C@H](N)CCCNC(N)=[NH2+])C(=O)O
- H2O (WATER; mnx:WATER), H2O, charge 0, SMILES [H]O[H]

The same reaction in each source database:
- BiGG ARGARGMETr (Metabolism (Formation/Degradation) of ArgArgMet): 2 L-Arginine + L-Methionine = 2 H2O H2O + Arginyl-Arginyl-Metheonine
